OptFlux repository model iJW145: genome-scale metabolic model of Mycoplasmoides pneumoniae M129

The model has 306 reactions, 324 metabolites and 145 genes. Metabolites by compartment: cytosol 214, extra_organism 110.
The model file names no subsystems; reactions are grouped by the subsystem or pathway that their identifiers have in BiGG, VMH, KEGG or MetaCyc, so a group may be only a fragment of its pathway.

Subsystems (reactions, genes):
- Reactions with no subsystem: 82, 17
- Transport: 72, 15
- Pyrimidine metabolism: 24, 14
- Purine metabolism: 21, 19
- Aminoacyl-tRNA biosynthesis: 21, 23
- Glycolysis / Gluconeogenesis: 12, 12
- Pentose phosphate pathway: 9, 6
- Glycerophospholipid metabolism: 8, 6
- One carbon pool by folate: 8, 6
- Glycerolipid metabolism: 6, 7
- Fructose and mannose metabolism: 5, 5
- Pantothenate and CoA biosynthesis: 5, 4
- Pentose and glucuronate interconversions: 4, 4
- Nicotinate and nicotinamide metabolism: 4, 4
- Cysteine and methionine metabolism: 3, 2
- Methane metabolism: 2, 2
- Taurine and hypotaurine metabolism: 2, 2
- Arginine and proline metabolism: 2, 4
- Riboflavin metabolism: 2, 1
- Pyruvate metabolism: 2, 1
- Thiamine metabolism: 2, 1
- Glycine, serine and threonine metabolism: 1, 1
- Ascorbate and aldarate metabolism: 1, 1
- Phenylalanine metabolism: 1, 1
- Carbon fixation in photosynthetic organisms: 1, 1
- Galactose metabolism: 1, 1
- Fatty Acid Degradation: 1, 0
- Vitamin B6 metabolism: 1, 0
- Porphyrin and chlorophyll metabolism: 1, 1
- (aminomethyl)phosphonate degradation: 1, 1
- NAD/NADH phosphorylation and dephosphorylation: 1, 1

Biomass reaction biomass production (Mpn): 167760 D-Glucose 6-phosphate + 6837 L-Proline + 100 NADPH + 1981 Adenosine + 2489 L-Threonine + 148168 phosphatidic acid (Mpn) + 9318 L-Aspartate + 3913 L-Arginine + 16049 Protein (Mpn) + 67 L-Cysteine + 100 Pyridoxal phosphate + 100 Thiamin diphosphate + 5122 L-Phenylalanine + 1864 L-Tryptophan + 41537 Orthophosphate + 9824 L-Alanine + 100 5-Formyltetrahydrofolate + 2793 L-Valine + 1681 DNA (Mpn) + 294 L-Glutamine + 18651 L-Glutamate + 100 CoA + 1370 L-Methionine + 2015 RNA (Mpn) + 100 NADP+ + 54 L-Asparagine + 63702 glycolipid (Mpn) + 100 S-Adenosyl-L-methionine + 1858 L-Isoleucine + 1741 L-Lysine + 100 FAD + 1366 L-Tyrosine + 2422 L-Histidine + 3 acyl carrier protein + 1657 Guanosine + 2541 Uridine + 21313 L-Leucine + 100 CDPcholine + 503 Cytidine + 3202 L-Serine + 1242 Thymidine + 9220 Glycine => 1000000 Biomass